An enzyme class
Reactions measured:
- alpha-D-Glucose 6-phosphate <-> beta-D-Fructose 6-phosphate
- alpha-D-Glucose 6-phosphate <-> beta-D-Glucose 6-phosphate
- D-Ribose 5-phosphate <-> D-Ribulose 5-phosphate
- beta-D-Glucose 6-phosphate <-> beta-D-Fructose 6-phosphate
- D-Glucose <-> D-Fructose
- D-Glucose 6-phosphate <-> D-Fructose 6-phosphate
- D-Mannose 6-phosphate <-> D-Fructose 6-phosphate
- 3-Deoxy-3-fluoro-D-glucose 6-phosphate <-> 3-Deoxy-3-fluoro-D-fructose 6-phosphate
- 4-Deoxy-4-fluoro-D-glucose 6-phosphate <-> 4-Deoxy-4-fluoro-D-fructose 6-phosphate
- 6-Aminoglucose 6-phosphate <-> 6-Aminofructose 6-phosphate
- Glucose 6-phosphate <-> D-Fructose 6-phosphate

EC 5.3.1.9, glucose-6-phosphate isomerase (SABIO-RK enzyme)
Other names: D-glucose-6-phosphate aldose-ketose-isomerase; phosphohexose isomerase; phosphohexomutase; oxoisomerase; hexosephosphate isomerase; phosphosaccharomutase; phosphoglucoisomerase; phosphohexoisomerase; phosphoglucose isomerase; glucose phosphate isomerase; hexose phosphate isomerase; D-glucose-6-phosphate ketol-isomerase
Class: Isomerases > Intramolecular oxidoreductases > Interconverting aldoses and ketoses